MNXR111762: Acylcoa Hydrolase, Cis, Cis-11, 14-Eicosadienoyl Coenzyme A

Reaction: (11Z,14Z)-eicosadienoate (MNXM1106188) + H(+) (MNXM1) + CoA (MNXM727276) = (11Z,14Z)-eicosadienoyl-CoA (MNXM1371294) + H2O (WATER)
Mass and charge balanced.
Compounds:
- (11Z,14Z)-eicosadienoate (MNXM1106188; chebi:77220), C20H35O2, charge -1, SMILES CCCCC/C=C\C/C=C\CCCCCCCCCC(=O)[O-]
- H(+) (MNXM1; mnx:PROTON), H, charge 1, SMILES [H+]
- CoA (MNXM727276; chebi:57287), C21H32N7O16P3S, charge -4, SMILES CC(C)(COP(=O)([O-])OP(=O)([O-])OC[C@H]1O[C@@H](N2C=NC3=C2N=CN=C3N)[C@H](O)[C@@H]1OP(=O)([O-])[O-])[C@@H](O)C(=O)NCCC(=O)NCCS
- (11Z,14Z)-eicosadienoyl-CoA (MNXM1371294; chebi:76410), C41H66N7O17P3S, charge -4, SMILES CCCCC/C=C\C/C=C\CCCCCCCCCC(=O)SCCNC(=O)CCNC(=O)[C@H](O)C(C)(C)COP(=O)([O-])OP(=O)([O-])OC[C@H]1O[C@@H](N2C=NC3=C2N=CN=C3N)[C@H](O)[C@@H]1OP(=O)([O-])[O-]
- H2O (WATER; mnx:WATER), H2O, charge 0, SMILES [H]O[H]
EC numbers: 3.1.2.-

The same reaction in each source database:
- BiGG CE4843HYDc (Acylcoa Hydrolase, Cis, Cis-11, 14-Eicosadienoyl Coenzyme A): Coenzyme A + H+ + Cis,Cis-11,14-Eicosadienoic Acid = H2O H2O + Cis,cis-11,14-eicosadienoyl-CoA
- BiGG HMR_0430 (Palmitoyl Coenzyme A Hydrolase): Coenzyme A + H+ + 11Z,14Z-Eicosadienoic Acid = H2O H2O + Cis,cis-11,14-eicosadienoyl-CoA
- KEGG R08190: (11Z,14Z)-Icosadienoyl-CoA + H2O <=> CoA + Icosadienoic acid
- ModelSEED rxn11725 (R08190): H2O + (11Z,14Z)-Icosadienoyl-CoA = CoA + H+ + Icosadienoic acid
